Regulon: Cpin_4810 regulon
Species: Chitinophaga pinensis DSM 2588
Database: RegPrecise 3
Biological process: Metabolite transport
Regulator family: GntR/MocR
Regulator locus tag: Cpin_4810, Cpin_2921
Regulog: Cpin_4810 - Sphingobacteria
Regulator type: Transcription factor
Size: 3 genes in 2 operons
Method: comparative genomics reconstruction; positions are relative to the first gene's start codon

Regulated operons:
- PF00583. Site: AACTGTGTC-(21)-GACTGTATT at -82 (score 6.9). Genes: PF00583 (Cpin_4809): GCN5-related N-acetyltransferase domain.
- PF00282-PF00892. Sites: AACTGATCT-(22)-ATCTGGTCA at -125 (score 6); ATCTGATCT-(21)-ATCTGTTTT at -99 (score 7.8). Genes: PF00282 (Cpin_2925): Pyridoxal-dependent decarboxylase; PF00892 (Cpin_2926): Permeases of the drug/metabolite transporter (DMT) superfamily.
